LINC02223 (Homo sapiens): relations recorded in Comparative Toxicogenomics Database

LINC02223 is affected by sodium arsenite [PMID 29301061].